Reaction: Beta-glucans (MNXM163321) [side 1] = Beta-glucans (MNXM163321) [side 2]
Mass and charge balanced. Transport between compartments.
Compounds:
- Beta-glucans (MNXM163321; biggM:bglc)

The same reaction in each source database:
- BiGG: Beta-glucans [model boundary] = Beta-glucans [extracellular]

Names: Exchange reaction for beta glucans

Source identifiers: BiGG EX_bglc_e
MetaNetX MNXR142933
